Reaction: UDP-D-galactose + G00025 <=> UDP + G11136
KEGG reaction R07617

[Equation]
UDP-D-galactose + G00025 <=> UDP + G11136

[Enzymes]
(EC 2.4.1.-)

[Orthologs]
beta-1,4-galactosyltransferase 1 (B4GALT1, K07966): human B4GALT1
beta-1,4-galactosyltransferase 4 (B4GALT4, K07969): human B4GALT4
beta-1,4-galactosyltransferase 5 (B4GALT5, K09905): human B4GALT5
